Type: synthetic organic

Targets:
1. receptor interacting serine/threonine kinase 1 [RIPK1] (inhibitor, inhibition; pIC50 7.1; human; PMID 25801024)
2. receptor interacting serine/threonine kinase 2 [RIPK2] (inhibitor, inhibition; pIC50 5.8; human; PMID 25801024)

Ligand: PN10